Viridiplantae: enzymatic reactions outside pathways, EC 3.1 (part 2 of 2)

Source: PlantCyc

Reactions (part 2 of 2):
- a 2-lysophosphatidate + H2O => a 1-acyl-sn-glycerol + phosphate (EC 3.1.3.106; RXNQT-4375)
   enzyme: lysophosphatidate phosphatase [Arabidopsis thaliana], encoded by AT3G03520; evidence: PMID 20045079. Note: The Arabidopsis gene was expressed in E. coli. In an in vitro assay, the purified recombinant protein displayed lysophosphatidate-specific phosphatase activity. None of the other tested lipids were hydrolyzed, including sphingosine 1-phosphate, diacylglycerol pyrophosphate, glycerol-3-phosphate, lysophosphatidylcholine, lysophosphatidylethanolamine and phosphatidate. The recombinant protein did not have phopholipase C activity either which disproved its predicted function.
- a methyl-esterified homogalacturonan + n H2O => a homogalacturonan + n methanol + n H+ (EC 3.1.1.11; RXN-2102)
   enzyme: pectin pectylhydrolase [Daucus carota], gene not recorded (protein pectin methylesterase); evidence: PMID 11943159. Note: A pectin methylesterase has been purified and crystallized from carrot. The structural characterization of the enzyme indicates it is a carboxylate hydrolase with two aspartic acid (Asp 136 and Asp 157) residues at the enzyme active site.
   enzyme: pectinesterase [Arabidopsis thaliana], encoded by AT5G55590, AT1G69940
   enzyme: pectinesterase [Solanum lycopersicum], encoded by PME1.9; evidence: PMID 8018878. Note: A cDNA clone was isolated from fruit tissues of Solanum lycopersicum and recombinantly expressed and characterized. The cDNA encodes a pectinesterase that is involved in the cell wall softening of tomato fruits. There appears to be two isozymes of pectinesterase in the Solanum lycopersicum genome. The C-terminal end is rich in hydrophobic amino acids and it does not have any potential glycosylation sites in the sequence.
- (-)-methyl jasmonate + H2O => (-)-jasmonate + methanol + H+ (EC 3.1.1.1; RXN-10767)
   enzyme: methyl jasmonate methylesterase [Arabidopsis thaliana], encoded by ME8 (AT2G23600); evidence: PMID 18467465, 18643994. Note: This enzyme has methylesterase activity against methyl indole-3-acetate (MeIAA), methyl salicylate (MeSA), and methyl jasmonate (MeJA) in vitro but its biological activity in vivo has not been determined. It has a much higher affinity for MeSA than for MeJA and MeIAA in vitro.
   enzyme: methyl jasmonate methylesterase [Arabidopsis thaliana], encoded by AT2G23620; evidence: PMID 18467465, 18643994. Note: This enzyme has methylesterase activity against methyl indole-3-acetate (MeIAA), methyl salicylate (MeSA), and methyl jasmonate (MeJA) in vitro. MES1 has a much higher activity with MeSA than MeIAA or MeJA in vitro. In addition, it can complement the systemic acquired resistance (SAR)-deficient phenotype of tobacco plants with reduced SABP2 expression. And, its transcript levels are up-regulated in response to pathogen attack. All of these suggest that MES1 likely plays a role in SA metabolism and SAR responses in vivo.
   enzyme: methyl jasmonate methylesterase [Arabidopsis thaliana], encoded by AT4G16690, AT2G23610; evidence: PMID 18467465. Note: This enzyme has methylesterase activity against methyl indole-3-acetate (MeIAA) and methyl jasmonate (MeJA) in vitro but its biological activity in vivo has not been determined.
   enzyme: methyl jasmonate methylesterase [Arabidopsis thaliana], encoded by AT4G37150; evidence: PMID 18467465, 18643994. Note: This enzyme has methylesterase activity against methyl indole-3-acetate (MeIAA), methyl salicylate (MeSA), and methyl jasmonate (MeJA) in vitro but its biological activity in vivo has not been conclusively determined. MES9 has higher activity with MeSA than MeIAA or MeJA in vitro. In addition, it can complement the systemic acquired resistance (SAR)-deficient phenotype of tobacco plants with reduced SABP2 expression. And, its transcript levels are up-regulated in response to pathogen attack. All of these suggest that MES9 likely plays a role in SA metabolism and SAR responses in vivo.
   enzyme: methyl jasmonate methylesterase [Arabidopsis thaliana], encoded by AT3G50440; evidence: PMID 18467465. Note: This enzyme has activity against MeJA in vitro but its in vivo function has not been determined.
- a 1-phosphatidyl-1D-myo-inositol 4,5-bisphosphate + H2O => a 1-phosphatidyl-1D-myo-inositol 4-phosphate + phosphate (EC 3.1.3.36; PHOSPHATIDYLINOSITOL-BISPHOSPHATASE-RXN)
   enzyme: PI(4,5)P2phosphoinositide 5-phosphatase [Arabidopsis thaliana], encoded by 5PTase7 (AT2G32010); evidence: PMID 21677096. Note: 5PTase7 has phosphatidyl inositol polyphosphate 5-phosphatase activity against a 1-phosphatidyl-1D-myo-inositol 4,5-bisphosphate with lower levels of activity against 1-phosphatidyl-1D-myo-inositol 3,4,5-trisphosphate. In the same assays, it shows no activity against the soluble D-myo-inositol (1,4,5)-trisphosphate when its activity is tested in vitro following expression in insect cells. A GFP-tagged 5PTase7 fusion protein accumulates in nuclear speckles, indicating that this family member might be involved in regulating gene expression at some level. The enzyme can also be found in proximity to the plasma membrane. Three different 5ptase7 mutant plants have a salt oversensitivity phenotype, likely due to a reduced production of reactive oxygen species, whereas plants over-expressing this gene show reduced salt sensivity.
   enzyme: PI(4,5)P2phosphoinositide 5-phosphatase [Arabidopsis thaliana], encoded by 5PTase14 (AT2G31830); evidence: PMID 15574849. Note: 5PTase14 has Mg2+-dependent inositol polyphosphate 5-phosphatase activity against a 1-phosphatidyl-1D-myo-inositol 4,5-bisphosphate with lower levels of activity against 1-phosphatidyl-1D-myo-inositol 3,4,5-trisphosphate and the soluble D-myo-inositol (1,4,5)-trisphosphate when its activity is tested in vitro following expression in yeast. In the same assays, it shows no activity against several other membrane-based phosphoinositides (a 1-phosphatidyl-1D-myo-inositol 3-phosphate, a 1-phosphatidyl-1D-myo-inositol 4-phosphate, a 1-phosphatidyl-1D-myo-inositol 5-phosphate, a 1-phosphatidyl-1D-myo-inositol 3,4-bisphosphate, or 1-phosphatidyl-1D-myo-inositol 3,5-bisphosphate), nor does it show any activity with the soluble tetraphosphate inositol D-myo-inositol (1,3,4,5)-tetrakisphosphate. Interestingly, in addition to its type II 5PTase domain, this enzyme also has a WD40 domain which is typically associated with protein-protein interactions. 5PTase14 transcripts appear to be expressed at higher levels in seedlings and inflorescence apices than in other organs. In addition, 5PTase14 transcript expression levels appear to decrease slightly in response to a dark treatment.
   enzyme: phosphatidylinositol-4,5-bisphosphate 5-phosphatase [Arabidopsis thaliana], encoded by AT1G47510; evidence: PMID 15181205. Note: 5PTase11 has phosphatidylinositol polyphosphate 5-phosphatase activity against a 1-phosphatidyl-1D-myo-inositol 4,5-bisphosphate, 1-phosphatidyl-1D-myo-inositol 3,5-bisphosphate, and 1-phosphatidyl-1D-myo-inositol 3,4,5-trisphosphate when its activity is tested in vitro following expression in insect cells. Meanwhile, under the same experimental conditions, no activity is observed with the monophosphorylated phosphotidyl inositol PI(5)P nor with the soluble D-myo-inositol (1,4,5)-trisphosphate or D-myo-inositol (1,3,4,5)-tetrakisphosphate. This protein is the smallest of the putative 15 members of the inositol polyphosphate 5-phosphatase family in Arabidopsis. 5PTase11 transcripts appear to be expressed throughout the plant but seem to be present at higher levels in roots than in other organs. In addition, 5PTase11 transcript expression levels appear to increase in response to a treatment with auxin and jasmonic acid.
- phytate + H2O => a D myo-inositol penta kis phosphate + phosphate (EC 3.1.3.62; RXN-7920)
   enzyme: purple acid phosphatase [Arabidopsis thaliana], encoded by AT4G13700
- 1-phosphatidyl-1D-myo-inositol 3,4,5-trisphosphate + H2O => a 1-phosphatidyl-1D-myo-inositol 3,4-bisphosphate + phosphate (EC 3.1.3.86; RXN-10036)
   enzyme: PI(3,4,5)P3 5-phosphatase [Arabidopsis thaliana], encoded by 5PTase7 (AT2G32010); evidence: PMID 21677096. Note: 5PTase7 has phosphatidyl inositol polyphosphate 5-phosphatase activity against a 1-phosphatidyl-1D-myo-inositol 4,5-bisphosphate with lower levels of activity against 1-phosphatidyl-1D-myo-inositol 3,4,5-trisphosphate. In the same assays, it shows no activity against the soluble D-myo-inositol (1,4,5)-trisphosphate when its activity is tested in vitro following expression in insect cells. A GFP-tagged 5PTase7 fusion protein accumulates in nuclear speckles, indicating that this family member might be involved in regulating gene expression at some level. The enzyme can also be found in proximity to the plasma membrane. Three different 5ptase7 mutant plants have a salt oversensitivity phenotype, likely due to a reduced production of reactive oxygen species, whereas plants over-expressing this gene show reduced salt sensivity.
   enzyme: PI(3,4,5)P3 5-phosphatase [Arabidopsis thaliana], encoded by 5PTase14 (AT2G31830); evidence: PMID 15574849. Note: 5PTase14 has Mg2+-dependent inositol polyphosphate 5-phosphatase activity against a 1-phosphatidyl-1D-myo-inositol 4,5-bisphosphate with lower levels of activity against 1-phosphatidyl-1D-myo-inositol 3,4,5-trisphosphate and the soluble D-myo-inositol (1,4,5)-trisphosphate when its activity is tested in vitro following expression in yeast. In the same assays, it shows no activity against several other membrane-based phosphoinositides (a 1-phosphatidyl-1D-myo-inositol 3-phosphate, a 1-phosphatidyl-1D-myo-inositol 4-phosphate, a 1-phosphatidyl-1D-myo-inositol 5-phosphate, a 1-phosphatidyl-1D-myo-inositol 3,4-bisphosphate, or 1-phosphatidyl-1D-myo-inositol 3,5-bisphosphate), nor does it show any activity with the soluble tetraphosphate inositol D-myo-inositol (1,3,4,5)-tetrakisphosphate. Interestingly, in addition to its type II 5PTase domain, this enzyme also has a WD40 domain which is typically associated with protein-protein interactions. 5PTase14 transcripts appear to be expressed at higher levels in seedlings and inflorescence apices than in other organs. In addition, 5PTase14 transcript expression levels appear to decrease slightly in response to a dark treatment.
   enzyme: PI(3,4,5)P3 5-phosphatase [Arabidopsis thaliana], encoded by AT1G47510; evidence: PMID 15181205. Note: 5PTase11 has phosphatidylinositol polyphosphate 5-phosphatase activity against a 1-phosphatidyl-1D-myo-inositol 4,5-bisphosphate, 1-phosphatidyl-1D-myo-inositol 3,5-bisphosphate, and 1-phosphatidyl-1D-myo-inositol 3,4,5-trisphosphate when its activity is tested in vitro following expression in insect cells. Meanwhile, under the same experimental conditions, no activity is observed with the monophosphorylated phosphotidyl inositol PI(5)P nor with the soluble D-myo-inositol (1,4,5)-trisphosphate or D-myo-inositol (1,3,4,5)-tetrakisphosphate. This protein is the smallest of the putative 15 members of the inositol polyphosphate 5-phosphatase family in Arabidopsis. 5PTase11 transcripts appear to be expressed throughout the plant but seem to be present at higher levels in roots than in other organs. In addition, 5PTase11 transcript expression levels appear to increase in response to a treatment with auxin and jasmonic acid.
- H2O + dipalmitoyl phosphatidate <=> phosphate + 1,2-dipalmitoyl-sn-glycerol (EC 3.1.3.4; RXNQT-4395)
   enzyme: dipalmitoyl-phosphatidic acid phosphatase [Arabidopsis thaliana], encoded by LPPε2 (AT5G66450); located in chloroplast; evidence: PMID 17652095. Note: LPPε2 (this protein), LPPε1, and LPPγ are part of a family of lipid phosphatidate phosphatases with prokaryotic origins. All three enzymes can be localized to the plastid based on immunolocalization studies. Of these three, LPPγ has the highest level of transcripts in Arabidopsis shoots. In addition, although heterozygous lppγ mutants produce pollen that have defects in pollen tube germination and no homozygous mutants have been recovered, the lppε1/ lppε2 double mutants appear to have wild type growth and a wild type lipid profile. These data suggest that LPPγ is the most important plastidic member of the family.
   enzyme: dipalmitoyl-phosphatidic acid phosphatase [Arabidopsis thaliana], encoded by LPPε1 (AT3G50920); located in chloroplast; evidence: PMID 17652095. Note: LPPε1 (this protein), LPPε2, and LPPγ are part of a family of lipid phosphatidate phosphatases with prokaryotic origins. All three enzymes can be localized to the plastid based on immunolocalization studies. Of these three, LPPγ has the highest level of transcripts in Arabidopsis shoots. In addition, although heterozygous lppγ mutants produce pollen that have defects in pollen tube germination and no homozygous mutants have been recovered, the lppε1/ lppε2 double mutants appear to have wild type growth and a wild type lipid profile. These data suggest that LPPγ is the most important plastidic member of the family.
   enzyme: dimalmitoyl-phosphatidic acid phosphatase [Arabidopsis thaliana], encoded by LPPγ (AT5G03080); located in chloroplast; evidence: PMID 17652095. Note: LPPγ (this protein), LPPε1, and LPPε2 are part of a family of lipid phosphatidate phosphatases with prokaryotic origins. All three enzymes can be localized to the plastid based on immunolocalization studies. Of these three, LPPγ has the highest level of transcripts in Arabidopsis shoots. In addition, although heterozygous lppγ mutants produce pollen that have defects in pollen tube germination and no homozygous mutants have been recovered, the lppε1/ lppε2 double mutants appear to have wild type growth and a wild type lipid profile. These data suggest that LPPγ is the most important plastidic member of the family.
- a 1-phosphatidyl-1D-myo-inositol 3-phosphate + H2O => a 1-phosphatidyl-1D-myo-inositol + phosphate (EC 3.1.3.64; PHOSPHATIDYLINOSITOL-3-PHOSPHATASE-RXN)
   enzyme: phosphatidylinositol-3-phosphatase [Arabidopsis thaliana], encoded by AT3G10550; evidence: PMID 19901554. Note: Purified recombinant protein was assayed for phosphatase activities. The Arabidopsis enzyme displayed 3'-phosphatase activity against both Phosphatidylinositol-3,5-bisphosphate (PtdIns3,5P2) and Phosphatidylinositol-3-phosphate (PtdIns3P). Its activity was higher with PtdIns3,5P2 than with PtdIns3P indicating that the bi-phosphate is a preferred substrate for AtMTM1 (At3g10550).
- H2O + phosphoenolpyruvate => pyruvate + phosphate (EC 3.1.3.60; PHOSPHOENOLPYRUVATE-PHOSPHATASE-RXN)
   enzyme: phosphoenolpyruvate phosphatase [Arabidopsis thaliana], encoded by PAP26 (AT5G34850); activated by Mn2+, Mg2+, Co2+, Ba2+; inhibited by Cu2+, Fe2+, phosphate, Zn2+; evidence: PMID 16963519, 20348213, 20545876. Note: PAP26 functions as an intracellular and secreted phosphate scavenger in Arabidopsis thaliana during times of nutritional phosphate deprivation. Like other acid phosphatases, the PAP26 isozyme catalyzes the hydrolysis of phosphate from phosphate monoesters and anhydrides in an acidic environment [PMID 16963519, 20348213, 20545876]. It is referred to as a "purple" acid phosphatase based on the pink or purple color it forms in solution, which is caused by the bimetallic active center it possesses. PAP26 has a 30-amino acid signal peptide that is cleaved during enzyme maturation and it can be intracellular, specifically found in the lytic vacuole, or can be secreted into the extracellular space during nutritional Pi deprivation [PMID 16963519, 20348213, 20545876]. PAP26 appears to have very different properties depending on its localization. The intracellular vacuolar enzyme (PAP26-V) appears tp exists as a glycosylated homodimer when it is purified from within cells, but the secreted enzyme appears to act as a monomer. Moreover, there are two different forms of the secreted monomer (S1 and S2) that are differentially glycosylated and have different kinetic properties. It is in acidic environments, roughly at a pH 5.6, when PAP26 exhibits optimal activity and is able to act on various substrates. PAP26-V has the highest level of activity using PEP and phenyl-phosphate (treated as 100% activity). Lower levels of activity are seen using diphosphate (89%), NADP+ (55%), phosphotyrosine (51%), D-glucose-6-phosphate (46%), D-ribose 5-phosphate (40%), phosphothreonine (39%), D-fructose 6-phosphate (19%), ATP (17%), GTP (16%), dAMP (16%), AMP (9%). It did not show activity against phytic acid or phosphocholine. Different substrate specificities has been observed for the two differentially glycosylated secreted forms of the protein (PAP26-S1 and PAP26-S2) with one representative example being shown for the monomer acting on phosphoenolpyruvate. PAP26-V also has alkaline peroxidase activity that might enable it to participate in the detoxification of reactive oxygen species. This activity has not been tested for the secreted isoforms. PAP26 transcript levels do not change bases on plant phosphate status, however, the intracellular and extracellular protein and activity levels are increased in roots and shoots of Arabidopsis plants in response to phosphate deprivation.
   enzyme: phosphoenolpyruvate phosphatase [Arabidopsis thaliana], gene not recorded (protein purple acid phosphatase [multifunctional]); activated by Mg2+; inhibited by Zn2+; evidence: PMID 20545876. Note: PAP12 functions as a phosphate scavenger for plants during instances of nutritional phosphate deprivation. Similar to the PAP26 protein, the PAP12 isozyme exhibits optimal activity at a pH of 5.6 and is able to act on various substrates. PAP12 exists as a secreted glycosylated homodimer. A 37-amino acid signal peptide is cleaved from PAP12. PAP12 is able to act on various substrates, with the highest level of activity attained using PEP (treated as 100% activity). Lower levels of activity were seen using phosphotyrosine (60%), D-glucose-6-phosphate (40%), D-ribose 5-phosphate (9%), phosphothreonine (29%),(19%), ATP (81%), ADP (68%), GTP (45%), dAMP (12%), and AMP (9%). It did not show activity against phytic acid or phosphocholine, and D-fructose 6-phosphate. PAP12 is heavily controlled at the transcriptional level and there is a strong correlation between the PAP12 transcript levels and the secreted PAP12 polypeptide levels.
   enzyme: phosphoenolpyruvate phosphatase [Arabidopsis thaliana], encoded by PAP26 (AT5G34850)
- a carboxylic ester + H2O => an alcohol + a carboxylate + H+ (EC 3.1.1.1; CARBOXYLESTERASE-RXN)
   enzyme: carboxylesterase [Arabidopsis thaliana], encoded by AT5G14930, AT5G23530, AT5G62180, AT1G49660, AT3G48690
   enzyme: carboxylic ester hydrolase [Arabidopsis thaliana], encoded by GLIP2 (AT1G53940)
